Pathway figure: Sphingosine-1-Phosphate Rapidly Increases Cortisol Biosynthesis and the Expression of Genes Involved in Cholesterol Uptake and Transport in H295R Adrenocortical Cells
Paper: Sphingosine-1-Phosphate Rapidly Increases Cortisol Biosynthesis and the Expression of Genes Involved in Cholesterol Uptake and Transport in H295R Adrenocortical Cells. Natasha C. Lucki, et al. Mol Cell Endocrinol. ;348(1):165-175. PMC3508734, Fig. 7

Caption: S1P binds to S1PR1 and/or SIPR3 and activates Gαi. Gαi couples to PLC, thereby increasing intracellular IP3 and subsequently cytosolic Ca2+. Intracellular Ca2+ accumulation activates CamKII, which in turn mediates the phosphorylation of ERK1/2. Acute activation of the S1P signaling pathway culminates in an induction of StAR gene expression and an increase in cortisol secretion. S1P also stimulates PKA-mediated phosphorylation of HSL at Ser563, which increases cholesterol ester hydrolysis and substrate availability for cortisol production.
